MNXR165067: tRNA 2-selenouridine synthase

Reaction: (2E)-geranyl diphosphate + selenophosphate + H(+) + a 5-carboxymethylaminomethyl-2-thiouridine34 in tRNA + H2O = diphosphate + a 5-carboxymethylaminomethyl-2-selenouridine34 in tRNA + (2E)-thiogeraniol + phosphate
Mass and charge balanced.
Compounds:
- (2E)-geranyl diphosphate (MNXM100; chebi:58057), C10H17O7P2, charge -3, SMILES CC(C)=CCC/C(C)=C/COP(=O)([O-])OP(=O)([O-])[O-]
- selenophosphate (MNXM1339; chebi:16144), O3PSe, charge -3, SMILES [O-]P([O-])([O-])=[Se]
- H(+) (MNXM1; mnx:PROTON), H, charge 1, SMILES [H+]
- a 5-carboxymethylaminomethyl-2-thiouridine34 in tRNA (MNXM722272; metacycM:tRNA-containing-5-CarbMeAminome-2-ThioU), C12H15N3O13P2S*2, charge -2, SMILES [*]OP(=O)([O-])OC[C@H]1O[C@@H](N2C=C(C[NH2+]CC(=O)[O-])C(=O)NC2=S)[C@H](O)[C@@H]1OP(=O)([O-])O[*]
- H2O (WATER; mnx:WATER), H2O, charge 0, SMILES [H]O[H]
- diphosphate (MNXM11; chebi:33019), HO7P2, charge -3, SMILES [H]OP(=O)([O-])OP(=O)([O-])[O-]
- a 5-carboxymethylaminomethyl-2-selenouridine34 in tRNA (MNXM744104; metacycM:cmnm5se2u-in-tRNA34), C12H15N3O13P2Se*2, charge -2, SMILES [*]OP(=O)([O-])OC[C@H]1O[C@@H](N2C=C(C[NH2+]CC(=O)[O-])C(=O)NC2=[Se])[C@H](O)[C@@H]1OP(=O)([O-])O[*]
- (2E)-thiogeraniol (MNXM747298; chebi:143703), C10H18S, charge 0, SMILES CC(C)=CCC/C(C)=C/CS
- phosphate (MNXM9; chebi:43474), HO4P, charge -2, SMILES [H]OP(=O)([O-])[O-]
EC numbers: 2.9.1.3 (tRNA 2-selenouridine synthase)

The same reaction in each source database:
- MetaCyc RXN-20762: selenophosphate + a 5-carboxymethylaminomethyl-2-thiouridine34 in tRNA + geranyl diphosphate + H2O => a 5-carboxymethylaminomethyl-2-selenouridine34 in tRNA + (2E)-3,7-dimethylocta-2,6-diene-1-thiol + diphosphate + phosphate
